Pathway figure: NFKB Inducing Kinase, NIK Mediates Cigarette Smoke/TNFAlpha-Induced Histone Acetylation and Inflammation through Differential Activation of IKKs
Paper: NF-κB Inducing Kinase, NIK Mediates Cigarette Smoke/TNFα-Induced Histone Acetylation and Inflammation through Differential Activation of IKKs. Sangwoon Chung, et al. PLoS One. 2011;6(8):e23488. PMC3160853, F9

Caption: In response to CS and pro-inflammatory stimuli, such as TNFα, NIK phosphorylates IKKα, and triggers the IKKα-mediated histone modifications. NIK is accumulated into the nucleus and is recruited on the pro-inflammatory gene promoters, resulting in increased transcription of NF-κB-dependent pro-inflammatory genes, though IKKβ is not required for this pathway. IKKβ activation leads to translocation of NF-κB dimers into the nucleus and bind to κB sites on the promoters, which is independent of NIK-IKKα activation. P, phosphorylation; Ac, acetylation.
